Pathway: dUMP biosynthesis
Organism: Mycobacterium tuberculosis (strain ATCC 25177 / H37Ra)

Class: Pyrimidine metabolism

Sub-pathway: dUMP from dCTP
Step 1 of 1: dCTP deaminase, dUMP-forming, gene dcd (MRA_0330), UniProt A5TZ48, EC 3.5.4.30
  dCTP + 2 H2O = dUMP + NH4(+) + diphosphate [RHEA:19205]
  Function: Bifunctional enzyme that catalyzes both the deamination of dCTP to dUTP and the hydrolysis of dUTP to dUMP without releasing the toxic dUTP intermediate.
  Evidence for the pathway: by sequence model

Sub-pathway: dUMP from dCTP (dUTP route)
Step 2 of 2: Deoxyuridine 5'-triphosphate nucleotidohydrolase, gene dut (MRA_2725), UniProt A5U649, EC 3.6.1.23
  dUTP + H2O = dUMP + diphosphate + H(+) [RHEA:10248]
  Cofactors: Mg(2+)
  Evidence for the pathway: by sequence model
